Leptin signaling and leptin resistance
Recent advances in understanding leptin signaling and leptin resistance. David L. Morris, et al. Am J Physiol Endocrinol Metab. 2009 Dec;297(6):E1247-E1259. PMC2793049, Fig. 2

A model of leptin signaling and leptin resistance. Leptin binds to the long form of the leptin receptor (LEPRb) and activates LEPRb-associated JAK2. JAK2 phosphorylates LEPRb on Tyr985/1077/1138. SH2-containing protein tyrosine phosphatase 2 (SHP2) binds to phospho-Tyr985 and mediates the activation of the MAPK pathway. Suppressor of cytokine signaling-3 (SOCS3) also binds to phospho-Tyr985 and inhibits leptin signaling in a negative feedback manner. STAT5 and STAT3 bind to phospho-Tyr1077 and phospho-Tyr1138, respectively, and are subsequently phosphorylated and activated by JAK2. STAT3 and STAT5 activate their target genes, which mediate leptin's anorexigenic effect. JAK2 autophosphorylates on Tyr813, which binds to SH2B1. SH2B1 simultaneously binds to insulin receptor substrate (IRS)-1 and IRS-2 and recruits IRS proteins to the LEPRb/JAK2 complex, which results in JAK2-mediated tyrosine phosphorylation of IRS-1 and IRS-2 and subsequent activation of the phosphoinositide 3-kinase (PI3K) pathway. Leptin also stimulates a JAK2-independent pathway involving the Src tyrosine kinase family members. The JAK2-dependent and -independent pathways act coordinately and synergistically to promote STAT3 activation. Leptin also regulates the CaMKK2/AMP-activated protein kinase (AMPK)/acetyl-CoA carboxylase (ACC) and the mammalian target of rapamycin (mTOR)/ribosomal S6 kinase (S6K) pathways; however, the molecular steps from the LEPRb to these 2 pathways are not clear. These diverse pathways act coordinately as a network to fully mediate leptin responses. LEPRb signaling is negatively regulated by SOCS3, protein tyrosine phosphatase 1B (PTP1B), and endoplasmic reticulum (ER) stress but positively regulated by SH2B1.

Candidate Homo sapiens genes, from OCR of the figure and alias matching: JAK2, SH2B1, TSC2, TSC1, SOCS3, SRC, STAT3, MTOR
